Reaction: a alpha-limit dextrin with short branches = an alpha-limit dextrin
Not balanced or not checked.
Compounds:
- a alpha-limit dextrin with short branches (MNXM13195; metacycM:Truncated-Limit-Dextrins), C72H120O61*2, charge 0, SMILES [*]OC1O[C@H](CO)[C@@H](O[C@H]2O[C@H](CO[C@H]3O[C@H](CO)[C@@H](O)[C@H](O)[C@H]3O)[C@@H](O[C@H]3O[C@H](CO)[C@@H](O[C@H]4O[C@H](CO)[C@@H](O[C@H]5O[C@H](CO)[C@@H](O[C@H]6O[C@H](CO)[C@@H](O[C@H]7O[C@H](CO)[C@@H](O[C@H]8O[C@H](CO)[C@@H](O[C@H]9O[C@H](CO[C@H]%10O[C@H](CO)[C@@H](O)[C@H](O)[C@H]%10O)[C@@H](O[C@H]%10O[C@H](CO)[C@@H](O[*])[C@H](O)[C@H]%10O)[C@H](O)[C@H]9O)[C@H](O)[C@H]8O)[C@H](O)[C@H]7O)[C@H](O)[C@H]6O)[C@H](O)[C@H]5O)[C@H](O)[C@H]4O)[C@H](O)[C@H]3O)[C@H](O)[C@H]2O)[C@H](O)[C@H]1O
- an alpha-limit dextrin (MNXM8465; metacycM:CPD0-971), C156H262O131, charge 0, SMILES OC[C@H]1O[C@H](O[C@H]2[C@H](O)[C@@H](O)[C@@H](O[C@H]3[C@H](O)[C@@H](O)[C@@H](O[C@H]4[C@H](O)[C@@H](O)[C@@H](OC[C@H]5O[C@H](O[C@H]6[C@H](O)[C@@H](O)[C@@H](O[C@H]7[C@H](O)[C@@H](O)[C@@H](O[C@H]8[C@H](O)[C@@H](O)[C@@H](OC[C@H]9O[C@H](O[C@H]%10[C@H](O)[C@@H](O)[C@@H](O[C@H]%11[C@H](O)[C@@H](O)[C@@H](O[C@H]%12[C@H](O)[C@@H](O)[C@@H](O[C@H]%13[C@H](O)[C@@H](O)[C@@H](O[C@H]%14[C@H](O)[C@@H](O)[C@@H](O[C@H]%15[C@H](O)[C@@H](O)[C@@H](O[C@H]%16[C@H](O)[C@@H](O)[C@@H](O[C@H]%17[C@H](O)[C@@H](O)C(O)O[C@@H]%17CO)O[C@@H]%16CO[C@H]%16O[C@H](CO)[C@@H](O[C@H]%17O[C@H](CO)[C@@H](O[C@H]%18O[C@H](CO)[C@@H](O[C@H]%19O[C@H](CO)[C@@H](O)[C@H](O)[C@H]%19O)[C@H](O)[C@H]%18O)[C@H](O)[C@H]%17O)[C@H](O)[C@H]%16O)O[C@@H]%15CO)O[C@@H]%14CO)O[C@@H]%13CO)O[C@@H]%12CO)O[C@@H]%11CO)O[C@@H]%10CO)[C@H](O)[C@@H](O)[C@@H]9O[C@H]9O[C@H](CO)[C@@H](O)[C@H](O)[C@H]9O)O[C@@H]8CO)O[C@@H]7CO)O[C@@H]6CO)[C@H](O)[C@@H](O)[C@@H]5O[C@H]5O[C@H](CO)[C@@H](O[C@H]6O[C@H](CO)[C@@H](O[C@H]7O[C@H](CO)[C@@H](O[C@H]8O[C@H](CO)[C@@H](O)[C@H](O)[C@H]8O)[C@H](O)[C@H]7O)[C@H](O)[C@H]6O)[C@H](O)[C@H]5O)O[C@@H]4CO)O[C@@H]3CO)O[C@@H]2CO)[C@H](O)[C@@H](O)[C@@H]1O

The same reaction in each source database:
- MetaCyc: an alpha-limit dextrin <=> a alpha-limit dextrin with short branches
- ModelSEED: CPD0-971 = Truncated-Limit-Dextrins

Names: amylomaltase; (1->4)-alpha-D-glucan:(1->4)-alpha-D-glucan 4-alpha-D-glycosyltransferase; 1,4-alpha-D-glucan:1,4-alpha-D-glucan 4-alpha-D-glycosyltransferase; 4-alpha-glucanotransferase; D-enzyme; RXN-9023.c; debranching enzyme maltodextrin glycosyltransferase; dextrin glycosyltransferase; dextrin transglycosylase; disproportionating enzyme; RXN-9023.d
EC numbers: 2.4.1.25 (4-alpha-glucanotransferase)
Source identifiers: MetaCyc RXN-9023, ModelSEED rxn25313, ModelSEED rxn38468
MetaNetX MNXR122592
